MNXR174824: ATP phosphohydrolase (disaccharide-importing)

Reaction: H(+) [side 1] + ADP [side 1] + D-xylobiose [side 1] + phosphate [side 1] = ATP [side 1] + D-xylobiose [side 2] + H2O [side 1]
Mass and charge balanced. Transport between compartments.
Compounds:
- H(+) (MNXM1; mnx:PROTON), H, charge 1, SMILES [H+]
- ADP (MNXM40333; chebi:456216), C10H12N5O10P2, charge -3, SMILES NC1=NC=NC2=C1N=CN2[C@@H]1O[C@H](COP(=O)([O-])OP(=O)([O-])[O-])[C@@H](O)[C@H]1O
- D-xylobiose (MNXM741543; chebi:28309), C10H18O9, charge 0, SMILES OC1OC[C@@H](O[C@@H]2OC[C@@H](O)[C@H](O)[C@H]2O)[C@H](O)[C@H]1O
- phosphate (MNXM9; chebi:43474), HO4P, charge -2, SMILES [H]OP(=O)([O-])[O-]
- ATP (MNXM3; chebi:30616), C10H12N5O13P3, charge -4, SMILES NC1=NC=NC2=C1N=CN2[C@@H]1O[C@H](COP(=O)([O-])OP(=O)([O-])OP(=O)([O-])[O-])[C@@H](O)[C@H]1O
- H2O (WATER; mnx:WATER), H2O, charge 0, SMILES [H]O[H]
EC numbers: 3.6.3.18 (Transferred entry: 7.5.2.2)

The same reaction in each source database:
- ModelSEED rxn18504 (ATP phosphohydrolase (disaccharide-importing); 3.6.3.18-RXN.ce.metaexp.CPD-13037_CPD-13037; oligosaccharide-transporting ATPase): H2O [inside] + ATP [inside] + Xylobiose [outside] = ADP [inside] + Phosphate [inside] + H+ [inside] + Xylobiose [inside]
